Organism: Homo sapiens

Complexes listed under this subunit:
[this subunit] x2 [PDB; PDB:4pz3, PDB:4pz4, PDB:1uuh]

Subunit: CD44